Compound: Glucoiberverin
KEGG compound C08412
Also called: 3-Methylthiopropyl glucosinolate

Properties:
  Formula: C11H21NO9S3
  Exact mass: 407.0378
  Mol weight: 407.49

Reactions:
  3-Methylthiopropyl-desulfoglucosinolate + 3'-Phosphoadenylyl sulfate <=> Glucoiberverin + Adenosine 3',5'-bisphosphate (R08669, EC 2.8.2.-)

Pathways:
  Glucosinolate biosynthesis (map00966)
  Biosynthesis of secondary metabolites (map01110)
  2-Oxocarboxylic acid metabolism (map01210)

Classification:
  Phytochemical compounds > Amino acid related compounds > Glucosinolates > Glucosinolates derived from methionine
  Glycosides > S-glycosides

Cross-references:
  CAS: 26888-03-9
  PubChem: 10608
  ChEBI: 5407 79326
  KNApSAcK: C00001473
  J-GLOBAL: J700.062F
